GtfD, Glycosyltransferase (MITE MITE0000042; uniprot UPI00000BE4DE, genpept AEI58872.1)

Organism: Amycolatopsis orientalis HCCB10007 (ATCC43491)
Cluster: vancomycin (MIBiG BGC0000455)
The enzyme accepts the vancomycin and teicoplanin pseudoaglycone as substrate. The substrate tolerance may be even broader than the largest common substructure between vancomycin and teicoplanin.

Reaction 1: glycosylation. Transfers vancosamine onto glucose on hpg4 of vancomycin pseudoaglycone.
  CN[C@H](CC(C)C)C(=O)N[C@H]1C(=O)N[C@@H](CC(N)=O)C(=O)N[C@H]2C(=O)N[C@H]3C(=O)N[C@H](C(=O)N[C@H](C(=O)O)c4cc(O)cc(O)c4-c4cc3ccc4O)[C@@H](O)c3ccc(c(Cl)c3)Oc3cc2cc(c3O[C@@H]2O[C@H](C)[C@@H](O)[C@H](O)[C@H]2O)Oc2ccc(cc2Cl)[C@@H]1O => CN[C@H](CC(C)C)C(=O)N[C@H]1C(=O)N[C@@H](CC(N)=O)C(=O)N[C@H]2C(=O)N[C@H]3C(=O)N[C@H](C(=O)N[C@H](C(=O)O)c4cc(O)cc(O)c4-c4cc3ccc4O)[C@@H](O)c3ccc(c(Cl)c3)Oc3cc2cc(c3O[C@@H]2O[C@H](C)[C@@H](O)[C@H](O)[C@H]2O[C@@H]2C[C@](C)(N)[C@@H](O)[C@H](C)O2)Oc2ccc(cc2Cl)[C@@H]1O (Reaction of UDP-L-4-epi-vancosamine with 6-deoxy-glycosyl-vancomycin-pseudoaglycone.)
  reaction SMARTS: [#7:1]-[#6:2](-[#6:4]/[#6@@:5]1-[#7:90]-[#6:88](=[#8:89])-[#6@:77](/[#7:78]-[#6:79](=[#8:87])\[#6@@:80](-[#6:83]-[#6:84](-[#6:86])-[#6:85])-[#7:81]-[#6:82])-[#6@@:75](\[#8:76])-[#6:71]2:[#6:72]:[#6:73](-[Cl:74]):[#6:68](:[#6:69]:[#6:70]:2)-[#8:67]-[#6:12]2:[#6:13](:[#6:25]3-[#8:27]-[#6:28]4:[#6:65](-[Cl:66]):[#6:64]:[#6:31](-[#6@@:32](-[#6@:34]5\[#6:62](=[#8:63])-[#7:61]-[#6@:57](\[#6:58](=[#8:60])-[#8:59])-[#6:56]6:[#6:49](:[#6:50](:[#6:52]:[#6:53](:[#6:55]:6)-[#8:54])-[#8:51])-[#6:47]6:[#6:48]:[#6:42](:[#6:43]:[#6:44]:[#6:45]:6-[#8:46])-[#6@@:38](-[#7:39]-[#6:40](=[#8:41])-[#6@@:9](-[#6:10](:[#6:26]:3):[#6:11]:2)/[#7:8]-[#6:6]-1=[#8:7])\[#6:36](=[#8:37])-[#7:35]-5)/[#8:33]):[#6:30]:[#6:29]:4)-[#8:14]/[#6@:15]1-[#6@:23](\[#8:24])-[#6@@:21](/[#8:22])-[#6@:19](\[#8:20])-[#6@@:17](/[#6:18])-[#8:16]-1)=[#8:3]>>[#7:1]-[#6:2](-[#6:4]/[#6@@:5]1-[#7:90]-[#6:88](=[#8:89])-[#6@:77](/[#7:78]-[#6:79](=[#8:87])\[#6@@:80](-[#6:83]-[#6:84](-[#6:86])-[#6:85])-[#7:81]-[#6:82])-[#6@@:75](\[#8:76])-[#6:71]2:[#6:72]:[#6:73](-[Cl:74]):[#6:68](:[#6:69]:[#6:70]:2)-[#8:67]-[#6:12]2:[#6:13](:[#6:25]3-[#8:27]-[#6:28]4:[#6:65](-[Cl:66]):[#6:64]:[#6:31](-[#6@@:32](-[#6@:34]5\[#6:62](=[#8:63])-[#7:61]-[#6@:57](\[#6:58](=[#8:60])-[#8:59])-[#6:56]6:[#6:49](:[#6:50](:[#6:52]:[#6:53](:[#6:55]:6)-[#8:54])-[#8:51])-[#6:47]6:[#6:48]:[#6:42](:[#6:43]:[#6:44]:[#6:45]:6-[#8:46])-[#6@@:38](-[#7:39]-[#6:40](=[#8:41])-[#6@@:9](-[#6:10](:[#6:26]:3):[#6:11]:2)/[#7:8]-[#6:6]-1=[#8:7])\[#6:36](=[#8:37])-[#7:35]-5)/[#8:33]):[#6:30]:[#6:29]:4)-[#8:14]/[#6@:15]1-[#6@:23](\[#8:24]/[#6@@:94]2-[#6:120]-[#6@@:121](-[#6@@:124](\[#8:125])-[#6@@:92](-[#8:93]-2)/[#6:91])(-[#7:123])\[#6:122])-[#6@@:21](/[#8:22])-[#6@:19](\[#8:20])-[#6@@:17](/[#6:18])-[#8:16]-1)=[#8:3]
  evidence: In vitro assay; doi:10.1016/S1074-5521(02)00270-3
Reaction 2: glycosylation. Transfers vancosamine onto glucose on hpg4 of vancomycin pseudoaglycone.
  CN[C@H](CC(C)C)C(=O)N[C@H]1C(=O)N[C@@H](CC(N)=O)C(=O)N[C@H]2C(=O)N[C@H]3C(=O)N[C@H](C(=O)N[C@H](C(=O)O)c4cc(O)cc(O)c4-c4cc3ccc4O)[C@@H](O)c3ccc(c(Cl)c3)Oc3cc2cc(c3O[C@@H]2O[C@H](CO)C[C@H](O)[C@H]2O)Oc2ccc(cc2Cl)[C@@H]1O => CN[C@H](CC(C)C)C(=O)N[C@H]1C(=O)N[C@@H](CC(N)=O)C(=O)N[C@H]2C(=O)N[C@H]3C(=O)N[C@H](C(=O)N[C@H](C(=O)O)c4cc(O)cc(O)c4-c4cc3ccc4O)[C@@H](O)c3ccc(c(Cl)c3)Oc3cc2cc(c3O[C@@H]2O[C@H](CO)C[C@H](O)[C@H]2O[C@@H]2C[C@](C)(N)[C@@H](O)[C@H](C)O2)Oc2ccc(cc2Cl)[C@@H]1O (Reaction of UDP-L-4-epi-vancosamine with 4-deoxy-glycosyl-vancomycin-pseudoaglycone.)
  reaction SMARTS: [#7:1]-[#6:2](-[#6:4]/[#6@@:5]1-[#7:90]-[#6:88](=[#8:89])-[#6@:77](/[#7:78]-[#6:79](=[#8:87])\[#6@@:80](-[#6:83]-[#6:84](-[#6:86])-[#6:85])-[#7:81]-[#6:82])-[#6@@:75](\[#8:76])-[#6:71]2:[#6:72]:[#6:73](-[Cl:74]):[#6:68](:[#6:69]:[#6:70]:2)-[#8:67]-[#6:12]2:[#6:13](:[#6:25]3-[#8:27]-[#6:28]4:[#6:65](-[Cl:66]):[#6:64]:[#6:31](-[#6@@:32](-[#6@:34]5\[#6:62](=[#8:63])-[#7:61]-[#6@:57](\[#6:58](=[#8:60])-[#8:59])-[#6:56]6:[#6:49](:[#6:50](:[#6:52]:[#6:53](:[#6:55]:6)-[#8:54])-[#8:51])-[#6:47]6:[#6:48]:[#6:42](:[#6:43]:[#6:44]:[#6:45]:6-[#8:46])-[#6@@:38](-[#7:39]-[#6:40](=[#8:41])-[#6@@:9](-[#6:10](:[#6:26]:3):[#6:11]:2)/[#7:8]-[#6:6]-1=[#8:7])\[#6:36](=[#8:37])-[#7:35]-5)/[#8:33]):[#6:30]:[#6:29]:4)-[#8:14]/[#6@:15]1-[#6@:23](\[#8:24])-[#6@@:21](/[#8:22])-[#6:19]-[#6@@:17](/[#6:18]-[#8:200])-[#8:16]-1)=[#8:3]>>[#7:1]-[#6:2](-[#6:4]/[#6@@:5]1-[#7:90]-[#6:88](=[#8:89])-[#6@:77](/[#7:78]-[#6:79](=[#8:87])\[#6@@:80](-[#6:83]-[#6:84](-[#6:86])-[#6:85])-[#7:81]-[#6:82])-[#6@@:75](\[#8:76])-[#6:71]2:[#6:72]:[#6:73](-[Cl:74]):[#6:68](:[#6:69]:[#6:70]:2)-[#8:67]-[#6:12]2:[#6:13](:[#6:25]3-[#8:27]-[#6:28]4:[#6:65](-[Cl:66]):[#6:64]:[#6:31](-[#6@@:32](-[#6@:34]5\[#6:62](=[#8:63])-[#7:61]-[#6@:57](\[#6:58](=[#8:60])-[#8:59])-[#6:56]6:[#6:49](:[#6:50](:[#6:52]:[#6:53](:[#6:55]:6)-[#8:54])-[#8:51])-[#6:47]6:[#6:48]:[#6:42](:[#6:43]:[#6:44]:[#6:45]:6-[#8:46])-[#6@@:38](-[#7:39]-[#6:40](=[#8:41])-[#6@@:9](-[#6:10](:[#6:26]:3):[#6:11]:2)/[#7:8]-[#6:6]-1=[#8:7])\[#6:36](=[#8:37])-[#7:35]-5)/[#8:33]):[#6:30]:[#6:29]:4)-[#8:14]/[#6@:15]1-[#6@:23](\[#8:24]/[#6@@:94]2-[#6:120]-[#6@@:121](-[#6@@:124](\[#8:125])-[#6@@:92](-[#8:93]-2)/[#6:91])(-[#7:123])\[#6:122])-[#6@@:21](/[#8:22])-[#6:19]-[#6@@:17](/[#6:18]-[#8:200])-[#8:16]-1)=[#8:3]
  evidence: In vitro assay; doi:10.1016/S1074-5521(02)00270-3
Reaction 3: glycosylation. Transfers vancosamine onto glucose on hpg4 of vancomycin pseudoaglycone.
  CN[C@H](CC(C)C)C(=O)N[C@H]1C(=O)N[C@@H](CC(N)=O)C(=O)N[C@H]2C(=O)N[C@H]3C(=O)N[C@H](C(=O)N[C@H](C(=O)O)c4cc(O)cc(O)c4-c4cc3ccc4O)[C@@H](O)c3ccc(c(Cl)c3)Oc3cc2cc(c3O[C@@H]2O[C@H](CO)[C@@H](O)C[C@H]2O)Oc2ccc(cc2Cl)[C@@H]1O => CN[C@H](CC(C)C)C(=O)N[C@H]1C(=O)N[C@@H](CC(N)=O)C(=O)N[C@H]2C(=O)N[C@H]3C(=O)N[C@H](C(=O)N[C@H](C(=O)O)c4cc(O)cc(O)c4-c4cc3ccc4O)[C@@H](O)c3ccc(c(Cl)c3)Oc3cc2cc(c3O[C@@H]2O[C@H](CO)[C@@H](O)C[C@H]2O[C@@H]2C[C@](C)(N)[C@@H](O)[C@H](C)O2)Oc2ccc(cc2Cl)[C@@H]1O (Reaction of UDP-L-4-epi-vancosamine with 3-deoxy-glycosyl-vancomycin-pseudoaglycone.)
  reaction SMARTS: [#7:1]-[#6:2](-[#6:4]/[#6@@:5]1-[#7:90]-[#6:88](=[#8:89])-[#6@:77](/[#7:78]-[#6:79](=[#8:87])\[#6@@:80](-[#6:83]-[#6:84](-[#6:86])-[#6:85])-[#7:81]-[#6:82])-[#6@@:75](\[#8:76])-[#6:71]2:[#6:72]:[#6:73](-[Cl:74]):[#6:68](:[#6:69]:[#6:70]:2)-[#8:67]-[#6:12]2:[#6:13](:[#6:25]3-[#8:27]-[#6:28]4:[#6:65](-[Cl:66]):[#6:64]:[#6:31](-[#6@@:32](-[#6@:34]5\[#6:62](=[#8:63])-[#7:61]-[#6@:57](\[#6:58](=[#8:60])-[#8:59])-[#6:56]6:[#6:49](:[#6:50](:[#6:52]:[#6:53](:[#6:55]:6)-[#8:54])-[#8:51])-[#6:47]6:[#6:48]:[#6:42](:[#6:43]:[#6:44]:[#6:45]:6-[#8:46])-[#6@@:38](-[#7:39]-[#6:40](=[#8:41])-[#6@@:9](-[#6:10](:[#6:26]:3):[#6:11]:2)/[#7:8]-[#6:6]-1=[#8:7])\[#6:36](=[#8:37])-[#7:35]-5)/[#8:33]):[#6:30]:[#6:29]:4)-[#8:14]/[#6@:15]1-[#6@:23](\[#8:24])-[#6:21]-[#6@:19](\[#8:20])-[#6@@:17](/[#6:18]-[#8:200])-[#8:16]-1)=[#8:3]>>[#7:1]-[#6:2](-[#6:4]/[#6@@:5]1-[#7:90]-[#6:88](=[#8:89])-[#6@:77](/[#7:78]-[#6:79](=[#8:87])\[#6@@:80](-[#6:83]-[#6:84](-[#6:86])-[#6:85])-[#7:81]-[#6:82])-[#6@@:75](\[#8:76])-[#6:71]2:[#6:72]:[#6:73](-[Cl:74]):[#6:68](:[#6:69]:[#6:70]:2)-[#8:67]-[#6:12]2:[#6:13](:[#6:25]3-[#8:27]-[#6:28]4:[#6:65](-[Cl:66]):[#6:64]:[#6:31](-[#6@@:32](-[#6@:34]5\[#6:62](=[#8:63])-[#7:61]-[#6@:57](\[#6:58](=[#8:60])-[#8:59])-[#6:56]6:[#6:49](:[#6:50](:[#6:52]:[#6:53](:[#6:55]:6)-[#8:54])-[#8:51])-[#6:47]6:[#6:48]:[#6:42](:[#6:43]:[#6:44]:[#6:45]:6-[#8:46])-[#6@@:38](-[#7:39]-[#6:40](=[#8:41])-[#6@@:9](-[#6:10](:[#6:26]:3):[#6:11]:2)/[#7:8]-[#6:6]-1=[#8:7])\[#6:36](=[#8:37])-[#7:35]-5)/[#8:33]):[#6:30]:[#6:29]:4)-[#8:14]/[#6@:15]1-[#6@:23](\[#8:24]/[#6@@:94]2-[#6:120]-[#6@@:121](-[#6@@:124](\[#8:125])-[#6@@:92](-[#8:93]-2)/[#6:91])(-[#7:123])\[#6:122])-[#6:21]-[#6@:19](\[#8:20])-[#6@@:17](/[#6:18]-[#8:200])-[#8:16]-1)=[#8:3]
  evidence: In vitro assay; doi:10.1016/S1074-5521(02)00270-3
Reaction 4: glycosylation. Transfers vancosamine onto glucose on hpg4 of vancomycin pseudoaglycone.
  CN[C@H](CC(C)C)C(=O)N[C@H]1C(=O)N[C@@H](CC(N)=O)C(=O)N[C@H]2C(=O)N[C@H]3C(=O)N[C@H](C(=O)N[C@H](C(=O)O)c4cc(O)cc(O)c4-c4cc3ccc4O)[C@@H](O)c3ccc(c(Cl)c3)Oc3cc2cc(c3O[C@@H]2O[C@H](CO)[C@@H](O)[C@H](O)[C@H]2O)Oc2ccc(cc2Cl)[C@@H]1O => CN[C@H](CC(C)C)C(=O)N[C@H]1C(=O)N[C@@H](CC(N)=O)C(=O)N[C@H]2C(=O)N[C@H]3C(=O)N[C@H](C(=O)N[C@H](C(=O)O)c4cc(O)cc(O)c4-c4cc3ccc4O)[C@@H](O)c3ccc(c(Cl)c3)Oc3cc2cc(c3O[C@@H]2O[C@H](CO)[C@@H](O)[C@H](O)[C@H]2O[C@@H]2C[C@](C)(N)[C@@H](O)[C@H](C)O2)Oc2ccc(cc2Cl)[C@@H]1O (Reaction of UDP-L-4-epi-vancosamine with glycosyl-vancomycin-pseudoaglycone.)
  reaction SMARTS: [#7:1]-[#6:2](-[#6:4]/[#6@@:5]1-[#7:90]-[#6:88](=[#8:89])-[#6@:77](/[#7:78]-[#6:79](=[#8:87])\[#6@@:80](-[#6:83]-[#6:84](-[#6:86])-[#6:85])-[#7:81]-[#6:82])-[#6@@:75](\[#8:76])-[#6:71]2:[#6:72]:[#6:73](-[Cl:74]):[#6:68](:[#6:69]:[#6:70]:2)-[#8:67]-[#6:12]2:[#6:13](:[#6:25]3-[#8:27]-[#6:28]4:[#6:65](-[Cl:66]):[#6:64]:[#6:31](-[#6@@:32](-[#6@:34]5\[#6:62](=[#8:63])-[#7:61]-[#6@:57](\[#6:58](=[#8:60])-[#8:59])-[#6:56]6:[#6:49](:[#6:50](:[#6:52]:[#6:53](:[#6:55]:6)-[#8:54])-[#8:51])-[#6:47]6:[#6:48]:[#6:42](:[#6:43]:[#6:44]:[#6:45]:6-[#8:46])-[#6@@:38](-[#7:39]-[#6:40](=[#8:41])-[#6@@:9](-[#6:10](:[#6:26]:3):[#6:11]:2)/[#7:8]-[#6:6]-1=[#8:7])\[#6:36](=[#8:37])-[#7:35]-5)/[#8:33]):[#6:30]:[#6:29]:4)-[#8:14]/[#6@:15]1-[#6@:23](\[#8:24])-[#6@@:21](/[#8:22])-[#6@:19](\[#8:20])-[#6@@:17](/[#6:18]-[#8:200])-[#8:16]-1)=[#8:3]>>[#7:1]-[#6:2](-[#6:4]/[#6@@:5]1-[#7:90]-[#6:88](=[#8:89])-[#6@:77](/[#7:78]-[#6:79](=[#8:87])\[#6@@:80](-[#6:83]-[#6:84](-[#6:86])-[#6:85])-[#7:81]-[#6:82])-[#6@@:75](\[#8:76])-[#6:71]2:[#6:72]:[#6:73](-[Cl:74]):[#6:68](:[#6:69]:[#6:70]:2)-[#8:67]-[#6:12]2:[#6:13](:[#6:25]3-[#8:27]-[#6:28]4:[#6:65](-[Cl:66]):[#6:64]:[#6:31](-[#6@@:32](-[#6@:34]5\[#6:62](=[#8:63])-[#7:61]-[#6@:57](\[#6:58](=[#8:60])-[#8:59])-[#6:56]6:[#6:49](:[#6:50](:[#6:52]:[#6:53](:[#6:55]:6)-[#8:54])-[#8:51])-[#6:47]6:[#6:48]:[#6:42](:[#6:43]:[#6:44]:[#6:45]:6-[#8:46])-[#6@@:38](-[#7:39]-[#6:40](=[#8:41])-[#6@@:9](-[#6:10](:[#6:26]:3):[#6:11]:2)/[#7:8]-[#6:6]-1=[#8:7])\[#6:36](=[#8:37])-[#7:35]-5)/[#8:33]):[#6:30]:[#6:29]:4)-[#8:14]/[#6@:15]1-[#6@:23](\[#8:24]/[#6@@:94]2-[#6:120]-[#6@@:121](-[#6@@:124](\[#8:125])-[#6@@:92](-[#8:93]-2)/[#6:91])(-[#7:123])\[#6:122])-[#6@@:21](/[#8:22])-[#6@:19](\[#8:20])-[#6@@:17](/[#6:18]-[#8:200])-[#8:16]-1)=[#8:3]
  evidence: In vitro assay; doi:10.1021/bi010050w, doi:10.1016/S1074-5521(02)00270-3
Reaction 5: glycosylation. Transfers vancosamine onto glucose on hpg4 of vancomycin pseudoaglycone.
  CN[C@H](CC(C)C)C(=O)N[C@H]1C(=O)N[C@@H](CC(N)=O)C(=O)N[C@H]2C(=O)N[C@H]3C(=O)N[C@H](C(=O)N[C@H](C(=O)O)c4cc(O)cc(O)c4-c4cc3ccc4O)[C@@H](O)c3ccc(c(Cl)c3)Oc3cc2cc(c3O[C@@H]2O[C@H](CN)[C@@H](O)[C@H](O)[C@H]2O)Oc2ccc(cc2Cl)[C@@H]1O => CN[C@H](CC(C)C)C(=O)N[C@H]1C(=O)N[C@@H](CC(N)=O)C(=O)N[C@H]2C(=O)N[C@H]3C(=O)N[C@H](C(=O)N[C@H](C(=O)O)c4cc(O)cc(O)c4-c4cc3ccc4O)[C@@H](O)c3ccc(c(Cl)c3)Oc3cc2cc(c3O[C@@H]2O[C@H](CN)[C@@H](O)[C@H](O)[C@H]2O[C@@H]2C[C@](C)(N)[C@@H](O)[C@H](C)O2)Oc2ccc(cc2Cl)[C@@H]1O (Reaction of UDP-L-4-epi-vancosamine with 6-amino-glycosyl-vancomycin-pseudoaglycone.)
  reaction SMARTS: [#7:1]-[#6:2](-[#6:4]/[#6@@:5]1-[#7:90]-[#6:88](=[#8:89])-[#6@:77](/[#7:78]-[#6:79](=[#8:87])\[#6@@:80](-[#6:83]-[#6:84](-[#6:86])-[#6:85])-[#7:81]-[#6:82])-[#6@@:75](\[#8:76])-[#6:71]2:[#6:72]:[#6:73](-[Cl:74]):[#6:68](:[#6:69]:[#6:70]:2)-[#8:67]-[#6:12]2:[#6:13](:[#6:25]3-[#8:27]-[#6:28]4:[#6:65](-[Cl:66]):[#6:64]:[#6:31](-[#6@@:32](-[#6@:34]5\[#6:62](=[#8:63])-[#7:61]-[#6@:57](\[#6:58](=[#8:60])-[#8:59])-[#6:56]6:[#6:49](:[#6:50](:[#6:52]:[#6:53](:[#6:55]:6)-[#8:54])-[#8:51])-[#6:47]6:[#6:48]:[#6:42](:[#6:43]:[#6:44]:[#6:45]:6-[#8:46])-[#6@@:38](-[#7:39]-[#6:40](=[#8:41])-[#6@@:9](-[#6:10](:[#6:26]:3):[#6:11]:2)/[#7:8]-[#6:6]-1=[#8:7])\[#6:36](=[#8:37])-[#7:35]-5)/[#8:33]):[#6:30]:[#6:29]:4)-[#8:14]/[#6@:15]1-[#6@:23](\[#8:24])-[#6@@:21](/[#8:22])-[#6@:19](\[#8:20])-[#6@@:17](/[#6:18]-[#7:200])-[#8:16]-1)=[#8:3]>>[#7:1]-[#6:2](-[#6:4]/[#6@@:5]1-[#7:90]-[#6:88](=[#8:89])-[#6@:77](/[#7:78]-[#6:79](=[#8:87])\[#6@@:80](-[#6:83]-[#6:84](-[#6:86])-[#6:85])-[#7:81]-[#6:82])-[#6@@:75](\[#8:76])-[#6:71]2:[#6:72]:[#6:73](-[Cl:74]):[#6:68](:[#6:69]:[#6:70]:2)-[#8:67]-[#6:12]2:[#6:13](:[#6:25]3-[#8:27]-[#6:28]4:[#6:65](-[Cl:66]):[#6:64]:[#6:31](-[#6@@:32](-[#6@:34]5\[#6:62](=[#8:63])-[#7:61]-[#6@:57](\[#6:58](=[#8:60])-[#8:59])-[#6:56]6:[#6:49](:[#6:50](:[#6:52]:[#6:53](:[#6:55]:6)-[#8:54])-[#8:51])-[#6:47]6:[#6:48]:[#6:42](:[#6:43]:[#6:44]:[#6:45]:6-[#8:46])-[#6@@:38](-[#7:39]-[#6:40](=[#8:41])-[#6@@:9](-[#6:10](:[#6:26]:3):[#6:11]:2)/[#7:8]-[#6:6]-1=[#8:7])\[#6:36](=[#8:37])-[#7:35]-5)/[#8:33]):[#6:30]:[#6:29]:4)-[#8:14]/[#6@:15]1-[#6@:23](\[#8:24]/[#6@@:94]2-[#6:120]-[#6@@:121](-[#6@@:124](\[#8:125])-[#6@@:92](-[#8:93]-2)/[#6:91])(-[#7:123])\[#6:122])-[#6@@:21](/[#8:22])-[#6@:19](\[#8:20])-[#6@@:17](/[#6:18]-[#7:200])-[#8:16]-1)=[#8:3]
  evidence: In vitro assay; doi:10.1016/S1074-5521(02)00270-3
Reaction 6: glycosylation. Transfers vancosamine onto glucose on hpg4 of vancomycin pseudoaglycone.
  CN[C@H](CC(C)C)C(=O)N[C@H]1C(=O)N[C@@H](CC(N)=O)C(=O)N[C@H]2C(=O)N[C@H]3C(=O)N[C@H](C(=O)N[C@H](C(=O)O)c4cc(O)cc(O)c4-c4cc3ccc4O)[C@@H](O)c3ccc(c(Cl)c3)Oc3cc2cc(c3O[C@@H]2O[C@H](CO)[C@@H](N)[C@H](O)[C@H]2O)Oc2ccc(cc2Cl)[C@@H]1O => CN[C@H](CC(C)C)C(=O)N[C@H]1C(=O)N[C@@H](CC(N)=O)C(=O)N[C@H]2C(=O)N[C@H]3C(=O)N[C@H](C(=O)N[C@H](C(=O)O)c4cc(O)cc(O)c4-c4cc3ccc4O)[C@@H](O)c3ccc(c(Cl)c3)Oc3cc2cc(c3O[C@@H]2O[C@H](CO)[C@@H](N)[C@H](O)[C@H]2O[C@@H]2C[C@](C)(N)[C@@H](O)[C@H](C)O2)Oc2ccc(cc2Cl)[C@@H]1O (Reaction of UDP-L-4-epi-vancosamine with 4-amino-glycosyl-vancomycin-pseudoaglycone.)
  reaction SMARTS: [#7:1]-[#6:2](-[#6:4]/[#6@@:5]1-[#7:90]-[#6:88](=[#8:89])-[#6@:77](/[#7:78]-[#6:79](=[#8:87])\[#6@@:80](-[#6:83]-[#6:84](-[#6:86])-[#6:85])-[#7:81]-[#6:82])-[#6@@:75](\[#8:76])-[#6:71]2:[#6:72]:[#6:73](-[Cl:74]):[#6:68](:[#6:69]:[#6:70]:2)-[#8:67]-[#6:12]2:[#6:13](:[#6:25]3-[#8:27]-[#6:28]4:[#6:65](-[Cl:66]):[#6:64]:[#6:31](-[#6@@:32](-[#6@:34]5\[#6:62](=[#8:63])-[#7:61]-[#6@:57](\[#6:58](=[#8:60])-[#8:59])-[#6:56]6:[#6:49](:[#6:50](:[#6:52]:[#6:53](:[#6:55]:6)-[#8:54])-[#8:51])-[#6:47]6:[#6:48]:[#6:42](:[#6:43]:[#6:44]:[#6:45]:6-[#8:46])-[#6@@:38](-[#7:39]-[#6:40](=[#8:41])-[#6@@:9](-[#6:10](:[#6:26]:3):[#6:11]:2)/[#7:8]-[#6:6]-1=[#8:7])\[#6:36](=[#8:37])-[#7:35]-5)/[#8:33]):[#6:30]:[#6:29]:4)-[#8:14]/[#6@:15]1-[#6@:23](\[#8:24])-[#6@@:21](/[#8:22])-[#6@:19](\[#7:201])-[#6@@:17](/[#6:18]-[#8:200])-[#8:16]-1)=[#8:3]>>[#7:1]-[#6:2](-[#6:4]/[#6@@:5]1-[#7:90]-[#6:88](=[#8:89])-[#6@:77](/[#7:78]-[#6:79](=[#8:87])\[#6@@:80](-[#6:83]-[#6:84](-[#6:86])-[#6:85])-[#7:81]-[#6:82])-[#6@@:75](\[#8:76])-[#6:71]2:[#6:72]:[#6:73](-[Cl:74]):[#6:68](:[#6:69]:[#6:70]:2)-[#8:67]-[#6:12]2:[#6:13](:[#6:25]3-[#8:27]-[#6:28]4:[#6:65](-[Cl:66]):[#6:64]:[#6:31](-[#6@@:32](-[#6@:34]5\[#6:62](=[#8:63])-[#7:61]-[#6@:57](\[#6:58](=[#8:60])-[#8:59])-[#6:56]6:[#6:49](:[#6:50](:[#6:52]:[#6:53](:[#6:55]:6)-[#8:54])-[#8:51])-[#6:47]6:[#6:48]:[#6:42](:[#6:43]:[#6:44]:[#6:45]:6-[#8:46])-[#6@@:38](-[#7:39]-[#6:40](=[#8:41])-[#6@@:9](-[#6:10](:[#6:26]:3):[#6:11]:2)/[#7:8]-[#6:6]-1=[#8:7])\[#6:36](=[#8:37])-[#7:35]-5)/[#8:33]):[#6:30]:[#6:29]:4)-[#8:14]/[#6@:15]1-[#6@:23](\[#8:24]/[#6@@:94]2-[#6:120]-[#6@@:121](-[#6@@:124](\[#8:125])-[#6@@:92](-[#8:93]-2)/[#6:91])(-[#7:123])\[#6:122])-[#6@@:21](/[#8:22])-[#6@:19](\[#7:201])-[#6@@:17](/[#6:18]-[#8:200])-[#8:16]-1)=[#8:3]
  evidence: In vitro assay; doi:10.1016/S1074-5521(02)00270-3
Reaction 7: glycosylation. Transfers vancosamine onto glucose on hpg4 of vancomycin pseudoaglycone.
  CN[C@H](CC(C)C)C(=O)N[C@H]1C(=O)N[C@@H](CC(N)=O)C(=O)N[C@H]2C(=O)N[C@H]3C(=O)N[C@H](C(=O)N[C@H](C(=O)O)c4cc(O)cc(O)c4-c4cc3ccc4O)[C@@H](O)c3ccc(c(Cl)c3)Oc3cc2cc(c3O[C@@H]2O[C@H](CO)[C@@H](O)[C@H](N)[C@H]2O)Oc2ccc(cc2Cl)[C@@H]1O => CN[C@H](CC(C)C)C(=O)N[C@H]1C(=O)N[C@@H](CC(N)=O)C(=O)N[C@H]2C(=O)N[C@H]3C(=O)N[C@H](C(=O)N[C@H](C(=O)O)c4cc(O)cc(O)c4-c4cc3ccc4O)[C@@H](O)c3ccc(c(Cl)c3)Oc3cc2cc(c3O[C@@H]2O[C@H](CO)[C@@H](O)[C@H](N)[C@H]2O[C@@H]2C[C@](C)(N)[C@@H](O)[C@H](C)O2)Oc2ccc(cc2Cl)[C@@H]1O (Reaction of UDP-L-4-epi-vancosamine with 3-amino-glycosyl-vancomycin-pseudoaglycone.)
  reaction SMARTS: [#7]-[#6:2](-[#6:4]/[#6@@:5]1-[#7:90]-[#6:88](=[#8:89])-[#6@:77](/[#7:78]-[#6:79](=[#8:87])\[#6@@:80](-[#6:83]-[#6:84](-[#6:86])-[#6:85])-[#7:81]-[#6:82])-[#6@@:75](\[#8:76])-[#6:71]2:[#6:72]:[#6:73](-[Cl:74]):[#6:68](:[#6:69]:[#6:70]:2)-[#8:67]-[#6:12]2:[#6:13](:[#6:25]3-[#8:27]-[#6:28]4:[#6:65](-[Cl:66]):[#6:64]:[#6:31](-[#6@@:32](-[#6@:34]5\[#6:62](=[#8:63])-[#7:61]-[#6@:57](\[#6:58](=[#8:60])-[#8:59])-[#6:56]6:[#6:49](:[#6:50](:[#6:52]:[#6:53](:[#6:55]:6)-[#8:54])-[#8:51])-[#6:47]6:[#6:48]:[#6:42](:[#6:43]:[#6:44]:[#6:45]:6-[#8:46])-[#6@@:38](-[#7:39]-[#6:40](=[#8:41])-[#6@@:9](-[#6:10](:[#6:26]:3):[#6:11]:2)/[#7:8]-[#6:6]-1=[#8:7])\[#6:36](=[#8:37])-[#7:35]-5)/[#8:33]):[#6:30]:[#6:29]:4)-[#8:14]/[#6@:15]1-[#6@:23](\[#8:24])-[#6@@:21](/[#7:201])-[#6@:19](\[#8:20])-[#6@@:17](/[#6:18]-[#8:200])-[#8:16]-1)=[#8:3]>>[#7:1]-[#6:2](-[#6:4]/[#6@@:5]1-[#7:90]-[#6:88](=[#8:89])-[#6@:77](/[#7:78]-[#6:79](=[#8:87])\[#6@@:80](-[#6:83]-[#6:84](-[#6:86])-[#6:85])-[#7:81]-[#6:82])-[#6@@:75](\[#8:76])-[#6:71]2:[#6:72]:[#6:73](-[Cl:74]):[#6:68](:[#6:69]:[#6:70]:2)-[#8:67]-[#6:12]2:[#6:13](:[#6:25]3-[#8:27]-[#6:28]4:[#6:65](-[Cl:66]):[#6:64]:[#6:31](-[#6@@:32](-[#6@:34]5\[#6:62](=[#8:63])-[#7:61]-[#6@:57](\[#6:58](=[#8:60])-[#8:59])-[#6:56]6:[#6:49](:[#6:50](:[#6:52]:[#6:53](:[#6:55]:6)-[#8:54])-[#8:51])-[#6:47]6:[#6:48]:[#6:42](:[#6:43]:[#6:44]:[#6:45]:6-[#8:46])-[#6@@:38](-[#7:39]-[#6:40](=[#8:41])-[#6@@:9](-[#6:10](:[#6:26]:3):[#6:11]:2)/[#7:8]-[#6:6]-1=[#8:7])\[#6:36](=[#8:37])-[#7:35]-5)/[#8:33]):[#6:30]:[#6:29]:4)-[#8:14]/[#6@:15]1-[#6@:23](\[#8:24]/[#6@@:94]2-[#6:120]-[#6@@:121](-[#6@@:124](\[#8:125])-[#6@@:92](-[#8:93]-2)/[#6:91])(-[#7:123])\[#6:122])-[#6@@:21](/[#7:201])-[#6@:19](\[#8:20])-[#6@@:17](/[#6:18]-[#8:200])-[#8:16]-1)=[#8:3]
  evidence: In vitro assay; doi:10.1016/S1074-5521(02)00270-3

References: doi:10.1186/1471-2164-15-363, doi:10.1021/bi036130c, doi:10.1016/S1074-5521(02)00270-3, doi:10.1021/bi010050w